MAD2 (SGD:S000003567)
Organism: Saccharomyces cerevisiae S288C
Type: Gene Ontology causal activity model

Annotated activities:
- MAD2 acts in positive regulation of protein autoubiquitination (input CDC20) [PMID 22940250]
- MAD2 has no recorded molecular function [GO_REF:0000015]
- MAD2 acts in negative regulation of microtubule depolymerization (occurs in microtubule cytoskeleton) [PMID 42353152]
- MAD2 acts in mitotic spindle assembly checkpoint signaling [PMID 10704439, PMID 9461437]
- MAD2 acts in mitotic DNA integrity checkpoint signaling [PMID 16651657]
Other statements:
- MAD2 (located in kinetochore) [PMID 27170178]
- MAD2 (part of mitotic checkpoint complex) [PMID 10704439]
- MAD2 (part of mitotic checkpoint complex) [PMID 11726501]